Pathway figure: Insulin Receptor Adaptor IRS2 is an APC/C Substrate That Promotes Cell Cycle Protein Expression and a Robust Spindle Assembly Checkpoint
Paper: The Insulin Receptor Adaptor IRS2 is an APC/C Substrate That Promotes Cell Cycle Protein Expression and a Robust Spindle Assembly Checkpoint. Sandhya Manohar, et al. Mol Cell Proteomics. 2020 Sep;19(9):1450-1467. PMC8143631, F7
Candidate Homo sapiens genes, from OCR of the figure and alias matching: APC, PROC, IRS2, PSMA1, PSMA2, PSMA3, PSMA4, PSMA5, PSMA6, PSMA7, PSMA8, PSMB1, PSMB10, PSMB2, PSMB3, PSMB4, PSMB5, PSMB6, PSMB7, PSMB8, PSMB9, PSMC1, PSMC2, PSMC3, PSMC4, PSMC5, PSMC6, PSMD1, PSMD10, PSMD11, PSMD12, PSMD13, PSMD14, PSMD2, PSMD3, PSMD4, PSMD5, PSMD6, PSMD7, PSMD8, PSMD9, PSME1, PSME2, PSME3, PSMF1, SEM1, USP5

Caption: Model for IRS2's role in cell cycle control. IRS2 is targeted for proteasomal degradation by APC/CCdh1 during G1. When APC/C is inactivated at the G1/S boundary, IRS2 protein accumulates, allowing it to stimulate the expression of cell cycle-related proteins either through IR-mediated action () or through another receptor tyrosine kinase. Some of the proteins that are regulated through this pathway may be required for a robust spindle assembly checkpoint, which directly inhibits APC/CCdc20 during M-phase.
